Pathway figure: EtOH and INK128 impact on the mTOR pathway and cellular response
Paper: Distinct inhibitory effects on mTOR signaling by ethanol and INK128 in diffuse large B-cell lymphoma. Krystyna Mazan-Mamczarz, et al. Cell Commun Signal. 2015;13:15. PMC4350884, F8
Text mining of the figure suggests these Homo sapiens genes: MTOR, RICTOR, EIF4E

Caption: Schematic of EtOH and INK128 impact on the mTOR pathway and cellular response. Broken lines indicate no change or moderate increase.
